Pathway figure: The NIC2 ERF cluster in the activation of the nicotine biosynthetic pathway
Paper: Clustered ERF Transcription Factors: Not All Created Equal. Ling Yuan. Plant Cell Physiol. 2020;61(6):1025-1027. PMC7295393, Fig. 1
Text mining of the figure suggests these Homo sapiens genes: ZNF346, ERF, SLC47A1

Caption: The role of the NIC2 ERF cluster in the activation of the nicotine biosynthetic pathway. Attack by insects activates the production of JA, which moves downward to the root. JA is transported into root cells and subsequently converted to methyl-JA, which induces SCFCOI1-mediated degradation of Jasmonate ZIM-domain proteins (JAZ). Upon JAZ degradation, the master regulator MYC2, sequestered by JAZ in the absence of JA, is freed to activate the ERF cluster genes. MYC2, in addition to activating NIC2 cluster genes, coactivates the nicotine pathway genes with ERF189. Not all NIC2 members are significantly involved in the activation of the nicotine biosynthetic pathway, which starts from aspartate and ornithine. ERF189 (likely also ERF199) selectively activates the enzymes of the nicotine pathway (indicated by red dash arrows), which overlaps with several primary metabolic pathways (i.e. NAD, spermidine and GABA, indicated by purple arrows). Newly synthesized nicotine is transported into vacuoles by transporters, MATE1 and MATE2, which are also regulated by ERF189. NUP1 and other unidentified transporters are involved in the nicotine transport. Insecticidal nicotine, especially under the induction of JA, is transported out of the vacuoles, moved upward to vegetative tissues through the xylem and uploaded into leaf cells by NUP1. AO, aspartate oxidase; QS, quinolinate synthase; quinolinate phosphoribosyltransferase; ODC, ornithine decarboxylase; PMT, putrescine N-methyltransferase; MPO, N-methylputrescine oxidase; BBL, berberine bridge enzyme-like proteins; A622, PIP-family protein; NUP, purine permease transporter.
